dTDP-alpha-D-fucopyranose furanomutase
KEGG reaction R10536

Equation:
dTDP-D-fucose <=> dTDP-alpha-D-fucofuranose

Compounds:
  dTDP-D-fucose (C07277, C16H26N2O15P2)
  dTDP-alpha-D-fucofuranose (C20682, C16H26N2O15P2)

Substrate-product pairs:
  dTDP-D-fucose / dTDP-alpha-D-fucofuranose (RC00317)

Pathways:
  Polyketide sugar unit biosynthesis (map00523)
  Biosynthesis of various nucleotide sugars (map00541)
  Metabolic pathways (map01100)
  Biosynthesis of secondary metabolites (map01110)
  Biosynthesis of nucleotide sugars (map01250)

Enzymes:
  dTDP-fucopyranose mutase (EC 5.4.99.59)

Orthologs:
  dTDP-fucopyranose mutase (fcf2, K20678)

Cross-references:
  RHEA: 36818
